Regulated entity: CLIP1
Type: protein
Organism: Homo sapiens
Identifier: P30622
Protein name: CAP-Gly domain-containing linker protein 1

Curated causal relations that act on it:
1. CLASP1 (CLIP-associating protein 1) up-regulates the activity of CLIP1 by binding.
  Evidence (PMID 15631994; Homo sapiens, HeLa cell): CLIP-associating protein (CLASP) 1 and CLASP2 are mammalian microtubule (MT) plus-end binding proteins, which associate with CLIP-170 and CLIP-115. We demonstrate that the middle part of CLASPs binds directly to EB1 and to MTs.   Both EB1- and cortex-binding domains of CLASP are required to promote MT stability.
2. CLASP2 (CLIP-associating protein 2) up-regulates the activity of CLIP1 by binding.
  Evidence (PMID 19638411; Chlorocebus aethiops, COS cell): CLASPs were originally identified as CLIP-170-interacting proteins and later found to be required for microtubule stabilisation at the cortical regions of epithelial cells the C-terminal region of CLASP2 is known to interact with CLIP-170
3. PAFAH1B1 (Platelet-activating factor acetylhydrolase IB subunit beta) up-regulates the activity of CLIP1 by binding.
  Evidence (PMID 11940666; Homo sapiens, HeLa cell): Here we demonstrate colocalization and direct interaction between CLIP-170 and LIS1. In mammalian cells, LIS1 recruitment to kinetochores is dynein/dynactin dependent, and recruitment there of CLIP-170 is dependent on its site of binding to LIS1, located in the distal zinc finger motif.
4. CDK1 (Cyclin-dependent kinase 1) up-regulates the activity of CLIP1 by phosphorylation at Thr287 (KIGFPSTtPAKAKAN).
  Evidence (PMID 19687009): Cdc2 phosphorylates T287 CLIP-170, the founding member of microtubule "plus ends tracking" proteins, is involved in many critical microtubule-related functions, including recruitment of dynactin to the microtubule plus ends and formation of kinetochore-microtubule attachments during metaphase.  These results demonstrate that Cdc2-mediated phosphorylation of CLIP-170 is essential for the normal function of this protein during cell cycle progression.
5. CSNK2A1 (Casein kinase II subunit alpha) up-regulates CLIP1 by phosphorylation at Ser1364 (DDLNNYDsDDQEKQS).
  Evidence (PMID 20664522; Homo sapiens): Herein, we have identified polo-like kinase 1 (plk1) and casein kinase 2 (ck2) as two kinases of clip-170 and mapped s195 and s1318 as their respective phosphorylation sites.Plk1- and ck2-associated phosphorylations of clip-170 are involved in the timely formation of kinetochore-microtubule attachments in mitosis
6. CyclinB/CDK1 (complex: CDK1, CCNB1) up-regulates the activity of CLIP1 by phosphorylation at Thr287 (KIGFPSTtPAKAKAN).
  Evidence (PMID 19687009): Cdc2 phosphorylates T287 CLIP-170, the founding member of microtubule "plus ends tracking" proteins, is involved in many critical microtubule-related functions, including recruitment of dynactin to the microtubule plus ends and formation of kinetochore-microtubule attachments during metaphase.  These results demonstrate that Cdc2-mediated phosphorylation of CLIP-170 is essential for the normal function of this protein during cell cycle progression.
7. LRRK1 (Leucine-rich repeat serine/threonine-protein kinase 1) up-regulates the activity of CLIP1 by phosphorylation at Thr1430 (EMFGHWAtNCNDDET).
  Evidence (PMID 25413345; Phosphosite positions are derived from Figure 1): LRRK1 phosphorylates CLIP-170 at Thr1384, located in its C-terminal zinc knuckle motif, and this promotes the association of CLIP-170 with dynein-dynactin complexes.
8. MTOR (Serine/threonine-protein kinase mTOR) up-regulates the activity of CLIP1 by phosphorylation.
  Evidence (PMID 12742166; Homo sapiens): By contrast to the phosphorylation of p150 Glued by PKA, inhibition of mTOR by rapamycin inhibited the ability of CLIP-170 to bind to microtubules, suggesting that phosphorylation by mTOR promotes CLIP-170 microtubule binding. The new study confirms this physical interaction in animal cells and suggests that mTOR phosphorylates CLIP-170 on some, but not all, of the sites that are phosphorylated in vivo.
9. PLK1 (Serine/threonine-protein kinase PLK1) up-regulates CLIP1 by phosphorylation at Ser195 (LTKTASEsISNLSEA).
  Evidence (PMID 20664522; Homo sapiens): Furthermore, we provide evidence that plk1 phosphorylation of clip-170 at s195 enhances its association with ck2
10. PLK1 (Serine/threonine-protein kinase PLK1) down-regulates the activity of CLIP1 by phosphorylation at Ser312 (ASLKRSPsASSLSSM).
  Evidence (PMID 24451569; in vitro): Plk1 phosphorylates CLIP-170 and regulates its binding to microtubules for chromosome alignment Here, we show that phosphorylation at Ser312 in the third serine-rich region of CLIP-170 is increased during mitosis. Polo-like kinase 1 (Plk1) is responsible for this phosphorylation during the mitotic phase of dividing cells. In vitro analysis using a purified CLIP-170 N-terminal fragment showed that phosphorylation by Plk1 diminishes CLIP-170 binding to the MT ends
11. PRKCA (Protein kinase C alpha type) down-regulates CLIP1 by phosphorylation at Ser312 (ASLKRSPsASSLSSM).
  Evidence (PMID 20519438; Homo sapiens): Furthermore, by using phosphoproteomic analysis, we determined that s309 and s311 of clip-170 are phosphorylated in cells and mapped s311 as a protein kinase a (pka) phosphorylation site.phosphorylation of s311 may be critical for establishing the ?folded Back? Conformation of clip-170clip-170 open and folded back conformations represent active and inactive modes of the protein, respectively